# Klk1b3
Organism: Mus musculus
Protein name: Kallikrein 1-related peptidase b3

Receptors in cell-cell communication lists:
1. Epor (Erythropoietin receptor): listed by OmniPath ligrecextra; PMID 10374881
2. Ngfr (Tumor necrosis factor receptor superfamily member 16): listed by OmniPath ligrecextra